ATG4B: pathway-derived functional interactions
Reactome functional interaction network. Organism: Homo sapiens.

- ATG4B acts on [catalysis] GABARAP, GABARAPL1, GABARAPL2, MAP1LC3A, MAP1LC3B, MAP1LC3C.